EC 3.2.1.23: beta-galactosidase (BRENDA) (part 10 of 15)
Reaction: beta-D-galactopyranosyl-(1-4)-beta-D-galactopyranosyl-(1-6)-beta-D-galactopyranosyl-(1-3)-beta-D-galactopyranose + 3 H2O = 4 beta-D-galactopyranose

Horakova, K.; Mlejnkova, H.; Mlejnek, P. Specific detection of Escherichia coli isolated from water samples using polymerase chain reaction targeting four genes: cytochrome bd complex, lactose permease, beta-D-glucuronidase, and beta-D-galactosidase (2008), J. Appl. Microbiol., 105, 970-976.
Organisms: Escherichia coli
Application: analysis (precise and reliable detection of Escherichia coli strains for differentiation from biochemically and phylogenetically related bacteria. Method is based on polymerase chain reaction, in which four genes coding for lactose permease, cytochrome bd complex, beta-D-glucuronidase, and beta-D-galactosidase, serve as target DNA sequences)

Jeong, J.K.; Kwon, O.; Lee, Y.M.; Oh, D.B.; Lee, J.M.; Kim, S.; Kim, E.H.; Le, T.N.; Rhee, D.K.; Kang, H.A. Characterization of the Streptococcus pneumoniae BgaC protein as a novel surface {beta}-galactosidase with specific hydrolysis activity for the Gal{beta}1-3GlcNAc moiety of oligosaccharide (2009), J. Bacteriol., 191, 3011-3023.
Organisms: Streptococcus pneumoniae
Protein: bgaC (Q8DRL4) (isoform BgaC)
Substrates and products: enzyme displays a highly regiospecific and sugar-specific hydrolysis activity for the Gal-beta(1-3)-GlcNAc moiety of oligosaccharides
Localisation: cell surface
Variants: the bgaC deletion mutation does not significantly attenuate the virulence of Streptococcus pneumoniae in vivo, but the bgaC mutant strain shows relatively low numbers of viable cells compared to the wild type after 24 h of infection in vivo. The mutant shows higher colonization levels at 6 and 24 h postinfection in vivo
Cloning: expression in Escherichia coli

Chen, W.; Chen, H.; Xia, Y.; Zhao, J.; Tian, F.; Zhang, H. Production, purification, and characterization of a potential thermostable galactosidase for milk lactose hydrolysis from Bacillus stearothermophilus (2008), J. Dairy Sci., 91, 1751-1758.
Organisms: Geobacillus stearothermophilus, Geobacillus stearothermophilus ATCC 8005
Protein: isoform BgaB; strain ATCC8005 [Geobacillus stearothermophilus]; strain ATCC8005 [Geobacillus stearothermophilus ATCC 8005]
Substrates and products: 2-nitrophenyl beta-D-galactopyranoside + H2O -> 2-nitrophenol + beta-D-galactose (pH 5.0-9.0, 55°C) [Geobacillus stearothermophilus, Geobacillus stearothermophilus ATCC 8005]; lactose + H2O -> D-glucose + D-galactose [Geobacillus stearothermophilus, Geobacillus stearothermophilus ATCC 8005]; high level of transgalactosidase activity in hydrolysis of lactose in milk [Geobacillus stearothermophilus, Geobacillus stearothermophilus ATCC 8005]
Inhibitors (-): Cu2+ (5 mM, 85% inhibition) [Geobacillus stearothermophilus]; D-galactose [Geobacillus stearothermophilus]; Fe2+ (5 mM, 52% inhibition) [Geobacillus stearothermophilus]; iodoacetic acid (1 mM, 77% inhibition; inhibition of 73.0% enzyme activity) [Geobacillus stearothermophilus]; lactose [Geobacillus stearothermophilus]; p-chloromercuribenzoate (1 mM, 85% inhibition) [Geobacillus stearothermophilus]; p-chloromercuribenzoic acid (inhibition of 86.2% enzyme activity) [Geobacillus stearothermophilus]; Pb2+ (2 mM, complete inhibition; no enzyme activity) [Geobacillus stearothermophilus]; Sn2+ (no enzyme activity) [Geobacillus stearothermophilus]; Zn2+ (5 mM, 76% inhibition) [Geobacillus stearothermophilus]
Ki: 15.7 mM for lactose [Geobacillus stearothermophilus]; 87.3 mM for D-galactose [Geobacillus stearothermophilus]
KM: 2.96 mM for lactose [Geobacillus stearothermophilus]; 2.96 mM for 2-nitrophenyl-beta-D-galactopyranoside [Geobacillus stearothermophilus]
Specific activity: 6.5 µmol/min/mg (cell-free extract) [Geobacillus stearothermophilus]; 125.2 µmol/min/mg [Geobacillus stearothermophilus]; 125.2 µmol/min/mg (after 19.4-fold purification) [Geobacillus stearothermophilus]
Subunits: x * 70000, SDS-PAGE, x * 78000, calculated [Geobacillus stearothermophilus]
Molecular weight: 70000 Da (SDS-PAGE) [Geobacillus stearothermophilus]; 78000 Da (x * 70000, SDS-PAGE, x * 78000, calculated) [Geobacillus stearothermophilus]
pH optimum: 7 [Geobacillus stearothermophilus]; 7 (70°C, maximum activity) [Geobacillus stearothermophilus]
pH range: 6-7.5 (80% enzyme activity) [Geobacillus stearothermophilus]; 6.5-7.5 (more than 80% of maximum activity) [Geobacillus stearothermophilus]
Temperature optimum: 70 °C [Geobacillus stearothermophilus]; 70 °C (pH 7.0, maximum activity) [Geobacillus stearothermophilus]
Temperature range: 55-70 °C (at 55°C half-maximum activity, at 70°C 80% enzyme activity) [Geobacillus stearothermophilus]; 75 °C (80% of maximum activity) [Geobacillus stearothermophilus]
pI: 5.1 (isoelectric focusing) [Geobacillus stearothermophilus]; 5.1 (isoelectric focusing gel electrophoresis) [Geobacillus stearothermophilus]; 5.7 (calculated) [Geobacillus stearothermophilus]
Thermal stability: 60 °C (6 h, enzymatic half-life 120 h) [Geobacillus stearothermophilus]; 65 °C (5 h, enzymatic half-life 50 h) [Geobacillus stearothermophilus]; 65 °C (half-life 50 h) [Geobacillus stearothermophilus]; 70 °C (4 h, enzymatic half-life 9 h) [Geobacillus stearothermophilus]; 70 °C (half-life 9 h) [Geobacillus stearothermophilus]
Cloning: expression in Bacillus subtilis [Geobacillus stearothermophilus]; expression in Bacillus subtilis WB600 [Geobacillus stearothermophilus]
Purification: 19.4fold [Geobacillus stearothermophilus]
Application: nutrition (dairy processing) [Geobacillus stearothermophilus]; nutrition (enzyme is suitable for both the hydrolysis of lactose and the production of galacto-oligosaccharides in milk processing) [Geobacillus stearothermophilus]
Names used: beta-D-galactohydrolase [Geobacillus stearothermophilus]; beta-galactosidase [Geobacillus stearothermophilus]; galactosidase [Geobacillus stearothermophilus]; lactase [Geobacillus stearothermophilus]

Chen, W.; Chen, H.; Xia, Y.; Yang, J.; Zhao, J.; Tian, F.; Zhang, H.P.; Zhang, H. Immobilization of recombinant thermostable beta-galactosidase from Bacillus stearothermophilus for lactose hydrolysis in milk (2009), J. Dairy Sci., 92, 491-498.
Organisms: Geobacillus stearothermophilus
Metals and ions: Ca2+ (stimulation)
Application: food industry (immobilization of recombinant enzyme onto chitosan and use for hydrolyzation of lactose in milk in a packed bed reactor. Immobilized beta-galactosidase is stable at 4°C for six weeks, shows greater relative activity in presence of Ca2+, and hydrolyzes more than 80% of lactose in milk after 2 h of operation in the reactor); nutrition (immobilization of recombinant enzyme onto chitosan and use for hydrolyzation of lactose in milk in a packed bed reactor. Immobilized beta-galactosidase is stable at 4°C for six weeks, shows greater relative activity in presence of Ca2+, and hydrolyzes more than 80% of lactose in milk after 2 h of operation in the reactor)

Chilaka, F.C.; Nwamba, C.O. Kinetic analysis of urea-inactivation of beta-galactosidase in the presence of galactose (2008), J. Enzyme Inhib. Med. Chem., 23, 7-15.
Organisms: Kestingiella geocarpa
Substrates and products: 4-nitrophenyl beta-D-galactopyranoside + H2O -> 4-nitrophenol + beta-D-galactose
Renaturation: investigation of the denaturation of purified beta-galactosidase in 5 M urea at 50°C and pH 4.5. The presence of galactose protects the free enzyme and not the enzyme-substrate complex against urea inactivation via a noncompetitive mechanism at low galactose concentrations and a competitive mechanism at high galactose concentrations

Jung, K.H. Enhanced enzyme activities of inclusion bodies of recombinant beta-galactosidase via the addition of inducer analog after L-arabinose induction in the araBAD promoter system of Escherichia coli (2008), J. Microbiol. Biotechnol., 18, 434-442.
Organisms: Escherichia coli
Variants: expression in Escherichia coli under control of araBD promoter. The addition of D-fucose causes an improvement in specific beta-galactosidase production, although beta-galactosidase is produced as an inclusion body. The addition of D-fucose after induction leads to an increase in the specific activity of beta-galactosidase inclusion bodies and causes a changes in the structure of beta-galactosidase inclusion bodies, with higher enzyme activity
Cloning: expression in Escherichia coli under control of araBD promoter
Application: synthesis (expression in Escherichia coli under control of araBD promoter. The addition of D-fucose causes an improvement in specific beta-galactosidase production, although beta-galactosidase is produced as an inclusion body. The addition of D-fucose after induction leads to an increase in the specific activity of beta-galactosidase inclusion bodies and causes a changes in the structure of beta-galactosidase inclusion bodies, with higher enzyme activity)

Maheux, A.F.; Huppe, V.; Boissinot, M.; Picard, F.J.; Bissonnette, L.; Bernier, J.L.; Bergeron, M.G. Analytical limits of four beta-glucuronidase and beta-galactosidase-based commercial culture methods used to detect Escherichia coli and total coliforms (2008), J. Microbiol. Methods, 75, 506-514.
Organisms: Escherichia coli
Application: analysis comparison of commercially available kits to assess water quality and evaluation of their ability to detect Escherichia coli. Chromocult, MI agar, Readycult, and Colilert detect beta-glucuronidase production from respectively 79.9, 79.9, 81.1, and 51.4% of the 74 Escherichia coli strains tested. These four methods detect beta-galactosidase production from respectively 85.1, 73.8, 84.1, and 84.1% of the total coliform strains tested. The high level of false-negative results for Escherichia coli recognition obtained by all four methods suggests that they may not be appropriate for identification of presumptive Escherichia coli strains Escherichia coli

Samoylova, T.I.; Martin, D.R.; Morrison, N.E.; Hwang, M.; Cochran, A.M.; Samoylov, A.M.; Baker, H.J.; Cox, N.R. Generation and characterization of recombinant feline beta-galactosidase for preclinical enzyme replacement therapy studies in GM1 gangliosidosis (2008), Metab. Brain Dis., 23, 161-173.
Organisms: Felis catus
Protein: GLB1 (O19015)
Localisation: extracellular (recombinant enzyme)
Source tissue: brain
Subunits: x * 94000, SDS-PAGE
Molecular weight: 94000 Da (x * 94000, SDS-PAGE)
Cloning: expression in CHO-K1 cell
Purification: recombinant enzyme
Application: medicine (design of CHO-K1 cells to produce feline beta-galactosidase for potential use in preclinical trials in a cat model of GM1 gangliosidosis)

Morita, T.; Ozawa, M.; Ito, H.; Kimio, S.; Kiriyama, S. Cellobiose is extensively digested in the small intestine by beta-galactosidase in rats (2008), Nutrition, 24, 1199-1204.
Organisms: Rattus norvegicus
Application: nutrition (the in vitro digestibility of lactose and cellobiose is three times greater with the enzymes from suckling rats than with those from adult rats. Michaelis constant Km and maximum velocity Vmax values for cellobiose are 25 and 7 times lower, respectively, than those for lactose. Normal rats fed a 6% cellobiose diet show a greater cecal organic acid than those fed the control diet, but no differences are observed between those fed the control and 3% cellobiose diets)

Gantulga, D.; Turan, Y.; Bevan, D.R.; Esen, A. The Arabidopsis At1g45130 and At3g52840 genes encode beta-galactosidases with activity toward cell wall polysaccharides (2008), Phytochemistry, 69, 1661-1670.
Organisms: Arabidopsis thaliana
Protein: BGAL2 (Q9LFA6), BGAL5 (Q9MAJ7)
Substrates and products: 2-nitrophenyl beta-D-galactopyranoside + H2O -> 2-nitrophenol + D-galactose (product: 61% of the activity with 4-nitrophenyl-beta-D-galactopyranoside); 2-nitrophenyl beta-D-galactopyranoside + H2O -> 2-nitrophenol + D-galactose (product: 72% of the activity with 4-nitrophenyl-beta-D-galactopyranoside); 4-methylumbelliferyl-beta-D-galactoside + H2O -> 4-methylumbelliferone + beta-D-galactose (product: 18% of the activity with 4-nitrophenyl-beta-D-galactopyranoside); 4-methylumbelliferyl-beta-D-galactoside + H2O -> 4-methylumbelliferone + beta-D-galactose (product: 20% of the activity with 4-nitrophenyl-beta-D-galactopyranoside); 4-nitrophenyl beta-D-galactopyranoside + H2O -> 4-nitrophenol + D-galactose; 5-bromo-4-chloro-3-indolyl-beta-D-galactopyranoside + H2O -> 5-bromo-4-chloroindol + D-galactose (product: 43% of the activity with 4-nitrophenyl-beta-D-galactopyranoside); 5-bromo-4-chloro-3-indolyl-beta-D-galactopyranoside + H2O -> 5-bromo-4-chloroindol + D-galactose (product: 56% of the activity with 4-nitrophenyl-beta-D-galactopyranoside); 6-bromo-2-naphthyl-beta-galactoside + H2O -> 6-bromo-2-naphthol + D-galactose (product: 22% of the activity with 4-nitrophenyl-beta-D-galactopyranoside); 6-bromo-2-naphthyl-beta-galactoside + H2O -> 6-bromo-2-naphthol + D-galactose (product: 30% of the activity with 4-nitrophenyl-beta-D-galactopyranoside); enzyme shows a broad specificity for the aglycone moiety and a strict specificity for the glycone moiety preferring galactose and fucose in the substrate. Enzyme cleaves beta-(1,4) and beta-(1,3) linkages in galacto-oligosaccharides and hydrolyzes the pectic fraction of Arabidopsis cell wall
Localisation: cell wall (associated with the cell wall)
Source tissue: low expression in root and silique; rosette leaf; stem
Subunits: x * 79000, calculated, x * 75000, SDS-PAGE; x * 81000, calculated, x * 75000, SDS-PAGE
Molecular weight: 75000 Da (x * 79000, calculated, x * 75000, SDS-PAGE); 75000 Da (x * 81000, calculated, x * 75000, SDS-PAGE); 79000 Da (x * 79000, calculated, x * 75000, SDS-PAGE); 81000 Da (x * 81000, calculated, x * 75000, SDS-PAGE)
pH optimum: 4-4.5
Temperature optimum: 40 °C
pI: 8.1 (calculated); 8.6 (calculated)
Thermal stability: 50 °C (stable up to)
Cloning: expression in Pichia pastoris
Purification: recombinant protein
Names used: Gal-2; Gal-5

Nichols, E.R.; Craig, D.B. Single molecule assays reveal differences between in vitro and in vivo synthesized beta-galactosidase (2008), Protein J., 27, 376-383.
Organisms: Escherichia coli
Variants: single enzyme molecule assays performed on the native enzyme as well as recombinant enzyme with and without His-tag reveal significant differences in the average combined turnover number indicating that in vivo and in vitro produced enzymes are not identical and the presence of a C-terminal His-tag may alter the activity of beta-galactosidase. Average combined turnover numbers of 35800 per min and 31700 per min are obtained respectively for the in vitro synthesized enzyme from strain 35321 with the absence and presence of a C-terminal His6-tag
Cloning: expression in Escherichia coli, with and without His-tag
Application: biotechnology (single enzyme molecule assays performed on the native enzyme as well as recombinant enzyme with and without His-tag reveal significant differences in the average combined turnover numbers indicating that in vivo and in vitro produced enzymes are not identical and the presence of a C-terminal His-tag may alter the activity of beta-galactosidase)

Kappelhoff, J.C.; Liu, S.Y.; Dugdale, M.L.; Dymianiw, D.L.; Linton, L.R.; Huber, R.E. Practical considerations when using temperature to obtain rate constants and activation thermodynamics of enzymes with two catalytic steps: native and N460T-beta-alactosidase (E. coli) as Examples (2009), Protein J., 28, 96-103.
Organisms: Escherichia coli
Protein: lacZ (P00722)
Substrates and products: 2-nitrophenyl beta-D-galactopyranoside + H2O -> 2-nitrophenol + D-galactose; 4-nitrophenyl beta-D-galactopyranoside + H2O -> 4-nitrophenol + D-galactose
KM: discussion of precautions and recommendations for measuring values of the rate constants and the associated enthalpies and entropies of enzymes with two catalytic steps by determining the effects of temperature on the kcat values
Variants: N460T (analysis of rate constants and activation thermodynamics to demonstrate the valuable mechanistic details of enzymes that can be obtained from studies of this type)

Maksimainen, M.; Timoharju, T.; Kallio, J.M.; Hakulinen, N.; Turunen, O.; Rouvinen, J. Crystallization and preliminary diffraction analysis of a beta-galactosidase from Trichoderma reesei (2009), Acta Crystallogr. Sect. F, 65, 767-769.
Organisms: Trichoderma reesei
Protein: bga1 (Q70SY0)
Natural substrates and products: galactobiose + H2O -> ?; lactose + H2O -> D-galactose + D-glucose; lactulose + H2O -> D-fructose + D-galactose
Substrates and products: 2-nitrophenyl beta-D-galactopyranoside + H2O -> 2-nitrophenol + beta-D-galactopyranose
Crystal structure: hanging drop vapor diffusion method, 8% (w/v) PEG 8000, 0.1 M sodium cacodylate pH 6.0
Purification: ammonium sulfate precipitation, phenyl-Sepharose column chromatography
Names used: beta-gal

Pereira-Rodriguez, A.; Fernandez-Leiro, R.; Gonzalez Siso, M.I.; Cerdan, M.E.; Becerra, M.; Sanz-Aparicio, J. Crystallization and preliminary X-ray crystallographic analysis of beta-galactosidase from Kluyveromyces lactis (2010), Acta Crystallogr. Sect. F, 66, 297-300.
Organisms: Kluyveromyces lactis
Protein: LAC4 (P00723)
Natural substrates and products: lactose + H2O -> D-galactose + D-glucose
Crystal structure: sitting drop vapor diffusion method, using 23-27% (w/v) polyethylene glycol 350, 0.1 M bis-Tris pH 7.5, 0.2 M sodium tartrate
Cloning: expressed in Saccharomyces cerevisiae BJ3505 cells
Purification: anti-FLAG M2 affinity gel filtration
Names used: beta-D-galactoside galactohydrolase; beta-gal

Campuzano, S.; Serra, B.; Llull, D.; Garcia, J.L.; Garcia, P. Cloning, expression, and characterization of a peculiar choline-binding beta-galactosidase from Streptococcus mitis (2009), Appl. Environ. Microbiol., 75, 5972-5980.
Organisms: Streptococcus mitis, Streptococcus mitis NCTC 12261T
Substrates and products: 2-nitrophenyl beta-D-galactopyranoside + H2O -> 2-nitrophenol + beta-D-galactose (about 83% activity compared to 4-nitrophenyl-beta-D-galactopyranoside) [Streptococcus mitis, Streptococcus mitis NCTC 12261T]; 4-nitrophenyl beta-D-galactopyranoside + H2O -> 4-nitrophenol + beta-D-galactose (100% activity) [Streptococcus mitis, Streptococcus mitis NCTC 12261T]; lactose + H2O -> D-galactose + D-glucose (about 36% activity compared to 4-nitrophenyl-beta-D-galactopyranoside) [Streptococcus mitis, Streptococcus mitis NCTC 12261T]; lactulose + H2O -> ? (about 0.7% activity compared to 4-nitrophenyl-beta-D-galactopyranoside) [Streptococcus mitis, Streptococcus mitis NCTC 12261T]
Activators (+): dithiothreitol (32% increase of activity by 10 mM dithiothreitol) [Streptococcus mitis]
Inhibitors (-): Cu2+ (46% residual activity at 5 mM) [Streptococcus mitis]; Fe2+ (68% residual activity at 5 mM) [Streptococcus mitis]; enzyme activity is not inhibited by D-glucose, even at 200 mM [Streptococcus mitis]; SDS (1% (w/v) SDS strongly inhibits the ONPGase activity) [Streptococcus mitis]; Zn2+ (60% residual activity at 5 mM) [Streptococcus mitis]
Specific activity: 898 µmol/min/mg (mature enzyme from crude extract, at 30°C in 0.1 M sodium phosphate, pH 7.0, 10 mM KCl, 1 mM MgSO4, 5 mM mercaptoethanol) [Streptococcus mitis]; 1093 µmol/min/mg (His-tagged enzyme from crude extract, at 30°C in 0.1 M sodium phosphate, pH 7.0, 10 mM KCl, 1 mM MgSO4, 5 mM mercaptoethanol) [Streptococcus mitis]; 2444 µmol/min/mg (mature enzyme after 2.7fold purification, at 30°C in 0.1 M sodium phosphate, pH 7.0, 10 mM KCl, 1 mM MgSO4, 5 mM mercaptoethanol) [Streptococcus mitis]; 2969 µmol/min/mg (His-tagged enzyme after 2.7fold purification, at 30°C in 0.1 M sodium phosphate, pH 7.0, 10 mM KCl, 1 mM MgSO4, 5 mM mercaptoethanol) [Streptococcus mitis]
Localisation: cell wall [Streptococcus mitis]
Subunits: monomer (2 * 264000, full-length enzyme, estimated from SDS-PAGE) [Streptococcus mitis]
Molecular weight: 252000 Da (analytical ultracentrifugation) [Streptococcus mitis]; 264000 Da (2 * 264000, full-length enzyme, estimated from SDS-PAGE) [Streptococcus mitis]
pH optimum: 6-6.5 [Streptococcus mitis]
Temperature optimum: 30-40 °C [Streptococcus mitis]
Thermal stability: 50 °C (above 50°C the activity rapidly decreases) [Streptococcus mitis]
Stability: the enzyme remains highly stable in solution or immobilized at room temperature in the absence of protein stabilizers, the His tag does not affect activity [Streptococcus mitis]
Storage: -20°C, 20 mM phosphate buffer, pH 6.9 without the addition of protein stabilizers, at least 2 years, no loss of activity [Streptococcus mitis]; 25°C, 20 mM phosphate buffer, pH 6.9 without the addition of protein stabilizers, 55 days, no loss of activity [Streptococcus mitis]
Cloning: expressed as His-tagged enzyme in Escherichia coli MC4100 cells [Streptococcus mitis]
Purification: the mature enzyme is purified by DEAE-cellulose column chromatography and Sephacryl S-300 gel filtration, the His-tagged enzyme is purified by Bio-Scale Mini Profinity immobilized metal affinity chromatography [Streptococcus mitis]
Names used: beta-D-galactoside galactohydrolase [Streptococcus mitis]; ONPGase [Streptococcus mitis]

Placier, G.; Watzlawick, H.; Rabiller, C.; Mattes, R. Evolved beta-galactosidases from Geobacillus stearothermophilus with improved transgalactosylation yield for galacto-oligosaccharide production (2009), Appl. Environ. Microbiol., 75, 6312-6321.
Organisms: Geobacillus stearothermophilus, Geobacillus stearothermophilus KVE39
Substrates and products: 4-nitrophenyl beta-D-galactopyranoside + H2O -> 4-nitrophenol + beta-D-galactose [Geobacillus stearothermophilus, Geobacillus stearothermophilus KVE39]; lactose + H2O -> D-galactose + D-glucose [Geobacillus stearothermophilus, Geobacillus stearothermophilus KVE39]; lactosucrose + H2O -> D-galactose + ? [Geobacillus stearothermophilus, Geobacillus stearothermophilus KVE39]; during the transglycosylation reaction with lactose of the evolved beta-galactosidases, a major trisaccharide, beta-D-galactopyranosyl-(1-3)-beta-D-galactopyranosyl-(1-4)-D-glucopyranoside (3'-galactosyl-lactose) is formed. At the lactose concentration of 18% (w/v), this trisaccharide is obtained in yields of 11.5% (w/w) with BgaB mutant enzyme R109K, 21% (w/w) with BgaB mutant enzyme R109V, 23% (w/w) with BgaB mutant enzyme R109W, and 2% (w/w) with the wild type BgaB enzyme [Geobacillus stearothermophilus, Geobacillus stearothermophilus KVE39]
KM: 1.78 mM for lactose (wild type enzyme, at 37°C) [Geobacillus stearothermophilus]; 5 mM for lactosucrose (wild type enzyme, at 37°C) [Geobacillus stearothermophilus]; 84 mM for lactose (mutant enzyme R109K, at 37°C) [Geobacillus stearothermophilus]; 100 mM for lactose (mutant enzyme R109V, at 37°C) [Geobacillus stearothermophilus]; 114 mM for lactose (mutant enzyme R109W, at 37°C) [Geobacillus stearothermophilus]; 136 mM for lactosucrose (mutant enzyme R109K, at 37°C) [Geobacillus stearothermophilus]; 142 mM for lactosucrose (mutant enzyme R109V, at 37°C) [Geobacillus stearothermophilus]; 160 mM for lactosucrose (mutant enzyme R109W, at 37°C) [Geobacillus stearothermophilus]
Specific activity: 0.19 µmol/min/mg (wild type enzyme, using 20 mM 4-nitrophenyl-beta-D-galactopyranoside as substrate, at 37°C) [Geobacillus stearothermophilus]; 0.22 µmol/min/mg (mutant enzyme R109K, using 2.65 mM 4-nitrophenyl-beta-D-galactopyranoside as substrate, at 37°C) [Geobacillus stearothermophilus]; 0.47 µmol/min/mg (mutant enzyme R109K, using 20 mM 4-nitrophenyl-beta-D-galactopyranoside as substrate, at 37°C) [Geobacillus stearothermophilus]; 0.5 µmol/min/mg (wild type enzyme, using 2.65 mM 4-nitrophenyl-beta-D-galactopyranoside as substrate, at 37°C) [Geobacillus stearothermophilus]; 0.6 µmol/min/mg (mutant enzyme R109W, using 2.65 mM 4-nitrophenyl-beta-D-galactopyranoside as substrate, at 37°C) [Geobacillus stearothermophilus]; 1.52 µmol/min/mg (mutant enzyme R109V, using 2.65 mM 4-nitrophenyl-beta-D-galactopyranoside as substrate, at 37°C) [Geobacillus stearothermophilus]; 1.79 µmol/min/mg (mutant enzyme R109W, using 20 mM 4-nitrophenyl-beta-D-galactopyranoside as substrate, at 37°C) [Geobacillus stearothermophilus]; 4.9 µmol/min/mg (mutant enzyme R109V, using 20 mM 4-nitrophenyl-beta-D-galactopyranoside as substrate, at 37°C) [Geobacillus stearothermophilus]
Variants: R109K (the mutant shows decreased specific activity towards 4-nitrophenyl-beta-D-galactopyranoside compared to the wild type enzyme, the apparent Km values toward the natural substrates lactose and lactosucrose are strongly increased) [Geobacillus stearothermophilus]; R109V (the mutant shows increased specific activity towards 4-nitrophenyl-beta-D-galactopyranoside compared to the wild type enzyme, the apparent Km values toward the natural substrates lactose and lactosucrose are strongly increased) [Geobacillus stearothermophilus]; R109W (the mutant shows increased specific activity towards 4-nitrophenyl-beta-D-galactopyranoside compared to the wild type enzyme, the apparent Km values toward the natural substrates lactose and lactosucrose are strongly increased) [Geobacillus stearothermophilus]
Molecular weight: 78000 Da (SDS-PAGE) [Geobacillus stearothermophilus]
Temperature optimum: 65 °C [Geobacillus stearothermophilus]
Cloning: expressed in Escherichia coli JM109 cells [Geobacillus stearothermophilus]
Names used: BgaB [Geobacillus stearothermophilus]

Goulas, T.; Goulas, A.; Tzortzis, G.; Gibson, G.R. Expression of four beta-galactosidases from Bifidobacterium bifidum NCIMB41171 and their contribution on the hydrolysis and synthesis of galactooligosaccharides (2009), Appl. Microbiol. Biotechnol., 84, 899-907.
Organisms: Bifidobacterium bifidum, Bifidobacterium bifidum NCIMB41171
Substrates and products: 2-nitrophenyl beta-D-galactopyranoside + H2O -> 2-nitrophenol + beta-D-galactose [Bifidobacterium bifidum, Bifidobacterium bifidum NCIMB41171]; beta-D-(1-6) galactobiose + H2O -> ? (isozymes BbgI, BbgIV, and BbgIII showe minor activity towards beta-D-(1-6) galactobiose (less than 4.7%) in comparison to lactose, whereas isozyme BbgII has a more than 22fold preference for that substrate) [Bifidobacterium bifidum, Bifidobacterium bifidum NCIMB41171]; lactose + H2O -> D-galactose + D-glucose [Bifidobacterium bifidum, Bifidobacterium bifidum NCIMB41171]
Expression: up-regulated (isozyme BbgIV is induced in the presence of lactose or different galactooligosaccharide fractions) [Bifidobacterium bifidum]
pH optimum: 5.8 (isozyme BbgII) [Bifidobacterium bifidum]; 6.4 (isozyme BbgI and isozyme BgbIV) [Bifidobacterium bifidum]; 6.8 (isozyme BbgIII) [Bifidobacterium bifidum]
Names used: BbgI (isozyme) [Bifidobacterium bifidum]; BbgII (isozyme) [Bifidobacterium bifidum]; BbgIII (isozyme) [Bifidobacterium bifidum]; BbgIV (isozyme) [Bifidobacterium bifidum]

Park, A.R.; Oh, D.K. Galacto-oligosaccharide production using microbial beta-galactosidase: current state and perspectives (2010), Appl. Microbiol. Biotechnol., 85, 1279-1286.
Organisms: Alicyclobacillus acidocaldarius, Arthrobacter psychrolactophilus, Aspergillus aculeatus, Aspergillus oryzae, Bifidobacterium adolescentis, Bifidobacterium bifidum, Bifidobacterium longum subsp. infantis, Caldicellulosiruptor saccharolyticus, Geobacillus stearothermophilus, Hamamotoa singularis, Kluyveromyces lactis, Kluyveromyces marxianus, Lactobacillus acidophilus, Limosilactobacillus reuteri, Niallia circulans, Pantoea agglomerans, Papiliotrema laurentii, Priestia megaterium, Saccharolobus solfataricus, Saccharopolyspora rectivirgula, Sterigmatomyces elviae, Streptococcus pneumoniae, Thermotoga maritima, Thermus aquaticus, Thermus sp.
Substrates and products: 2-nitrophenyl beta-D-galactopyranoside + H2O -> 2-nitrophenol + beta-D-galactose [Thermus aquaticus, Geobacillus stearothermophilus, Priestia megaterium, Streptococcus pneumoniae, Pantoea agglomerans, Niallia circulans, Bifidobacterium bifidum, Kluyveromyces marxianus, Bifidobacterium adolescentis, Saccharolobus solfataricus, Aspergillus oryzae, Thermus sp., Papiliotrema laurentii, Lactobacillus acidophilus, Caldicellulosiruptor saccharolyticus, Thermotoga maritima, Limosilactobacillus reuteri, Bifidobacterium longum subsp. infantis, Kluyveromyces lactis, Aspergillus aculeatus, Alicyclobacillus acidocaldarius, Hamamotoa singularis, Saccharopolyspora rectivirgula, Sterigmatomyces elviae, Arthrobacter psychrolactophilus]; 4-nitrophenyl beta-D-galactopyranoside + H2O -> 4-nitrophenol + beta-D-galactose [Thermus aquaticus, Geobacillus stearothermophilus, Priestia megaterium, Streptococcus pneumoniae, Pantoea agglomerans, Niallia circulans, Bifidobacterium bifidum, Kluyveromyces marxianus, Bifidobacterium adolescentis, Saccharolobus solfataricus, Aspergillus oryzae, Thermus sp., Papiliotrema laurentii, Lactobacillus acidophilus, Caldicellulosiruptor saccharolyticus, Thermotoga maritima, Limosilactobacillus reuteri, Bifidobacterium longum subsp. infantis, Aspergillus aculeatus, Alicyclobacillus acidocaldarius, Hamamotoa singularis, Saccharopolyspora rectivirgula, Sterigmatomyces elviae]; lactose + H2O -> D-galactose + D-glucose [Thermus aquaticus, Geobacillus stearothermophilus, Priestia megaterium, Streptococcus pneumoniae, Pantoea agglomerans, Niallia circulans, Bifidobacterium bifidum, Kluyveromyces marxianus, Bifidobacterium adolescentis, Saccharolobus solfataricus, Aspergillus oryzae, Thermus sp., Papiliotrema laurentii, Lactobacillus acidophilus, Caldicellulosiruptor saccharolyticus, Thermotoga maritima, Limosilactobacillus reuteri, Bifidobacterium longum subsp. infantis, Kluyveromyces lactis, Aspergillus aculeatus, Alicyclobacillus acidocaldarius, Hamamotoa singularis, Saccharopolyspora rectivirgula, Sterigmatomyces elviae, Arthrobacter psychrolactophilus]
Inhibitors (-): D-galactose (uncompetitive inhibition) [Caldicellulosiruptor saccharolyticus]; D-galactose (competitive inhibition) [Kluyveromyces lactis, Limosilactobacillus reuteri, Saccharopolyspora rectivirgula, Thermus sp.]; D-glucose (uncompetitive inhibition) [Caldicellulosiruptor saccharolyticus]; D-glucose (noncompetitive inhibition) [Kluyveromyces lactis, Saccharopolyspora rectivirgula]; D-glucose (competitive inhibition) [Limosilactobacillus reuteri, Saccharolobus solfataricus]; D-glucose (noncompetitive inhibition using 4-nitrophenyl-beta-D-galactopyranoside as substrate and uncompetitive inhibition using lactose as substrate) [Thermus sp.]
Ki: 1.17 mM for D-glucose (at 80°C and pH 6.0) [Caldicellulosiruptor saccharolyticus]; 3 mM for D-galactose (at 70°C and pH 6.5, using 4-nitrophenyl-beta-D-galactopyranoside as substrate) [Thermus sp.]; 12 mM for D-galactose (at 80°C and pH 6.0) [Caldicellulosiruptor saccharolyticus]; 45 mM for D-galactose (at 25°C and pH 6.5, using 2-nitrophenyl-beta-D-galactopyranoside as substrate) [Kluyveromyces lactis]; 50 mM for D-glucose (at 70°C and pH 6.5, using 4-nitrophenyl-beta-D-galactopyranoside as substrate) [Thermus sp.]; 89 mM for D-galactose (at 30°C and pH 6.5, using lactose as substrate) [Limosilactobacillus reuteri]; 90 mM for D-galactose (at 37°C and pH 7.0, using lactose as substrate) [Kluyveromyces lactis]; 96 mM for D-glucose (at 75°C and pH 6.5) [Saccharolobus solfataricus]; 115 mM for D-galactose (at 30°C and pH 6.5, using 2-nitrophenyl-beta-D-galactopyranoside as substrate) [Limosilactobacillus reuteri]; 683 mM for D-glucose (at 30°C and pH 6.5, using 2-nitrophenyl-beta-D-galactopyranoside as substrate) [Limosilactobacillus reuteri]; 758 mM for D-glucose (at 25°C and pH 6.5, using 2-nitrophenyl-beta-D-galactopyranoside as substrate) [Kluyveromyces lactis]
KM: 0.1 mM for 4-nitrophenyl beta-D-galactopyranoside [Saccharopolyspora rectivirgula]; 0.1 mM for 4-nitrophenyl-beta-D-galactopyranoside [Caldicellulosiruptor saccharolyticus]; 0.2 mM for 2-nitrophenyl-beta-D-galactopyranoside [Saccharolobus solfataricus]; 0.7 mM for lactose [Saccharopolyspora rectivirgula]; 0.7 mM for 2-nitrophenyl-beta-D-galactopyranoside [Lactobacillus acidophilus]; 1 mM for 2-nitrophenyl-beta-D-galactopyranoside [Limosilactobacillus reuteri]; 1.2 mM for 2-nitrophenyl-beta-D-galactopyranoside [Caldicellulosiruptor saccharolyticus]; 2.7 mM for 2-nitrophenyl-beta-D-galactopyranoside [Arthrobacter psychrolactophilus]; 3.3 mM for 4-nitrophenyl-beta-D-galactopyranoside [Aspergillus aculeatus]; 4 mM for lactose [Lactobacillus acidophilus]; 13 mM for lactose [Saccharolobus solfataricus]; 30 mM for lactose [Caldicellulosiruptor saccharolyticus]; 31 mM for lactose [Limosilactobacillus reuteri]; 35 mM for lactose [Aspergillus aculeatus]; 42 mM for lactose [Arthrobacter psychrolactophilus]
kcat: 1.9 s-1 for lactose [Saccharolobus solfataricus]; 3 s-1 for lactose [Arthrobacter psychrolactophilus]; 13 s-1 for 2-nitrophenyl-beta-D-galactopyranoside [Arthrobacter psychrolactophilus]; 32 s-1 for 4-nitrophenyl-beta-D-galactopyranoside [Caldicellulosiruptor saccharolyticus]; 42 s-1 for lactose [Caldicellulosiruptor saccharolyticus]; 50 s-1 for 2-nitrophenyl-beta-D-galactopyranoside [Lactobacillus acidophilus]; 56 s-1 for 4-nitrophenyl beta-D-galactopyranoside [Saccharopolyspora rectivirgula]; 58 s-1 for lactose [Limosilactobacillus reuteri]; 63 s-1 for lactose [Saccharopolyspora rectivirgula]; 95 s-1 for 2-nitrophenyl-beta-D-galactopyranoside [Saccharolobus solfataricus]; 149 s-1 for 2-nitrophenyl-beta-D-galactopyranoside [Caldicellulosiruptor saccharolyticus]; 254 s-1 for lactose [Aspergillus aculeatus]; 338 s-1 for 2-nitrophenyl-beta-D-galactopyranoside [Limosilactobacillus reuteri]; 632 s-1 for lactose [Lactobacillus acidophilus]; 932 s-1 for 4-nitrophenyl-beta-D-galactopyranoside [Aspergillus aculeatus]
kcat/KM: 0.1 mM-1 s-1 for lactose [Arthrobacter psychrolactophilus]; 0.3 mM-1 s-1 for lactose [Saccharolobus solfataricus]; 1.4 mM-1 s-1 for lactose [Caldicellulosiruptor saccharolyticus]; 1.9 mM-1 s-1 for lactose [Limosilactobacillus reuteri]; 4.7 mM-1 s-1 for 2-nitrophenyl-beta-D-galactopyranoside [Arthrobacter psychrolactophilus]; 7 mM-1 s-1 for lactose [Aspergillus aculeatus]; 13 mM-1 s-1 for lactose [Lactobacillus acidophilus]; 47 mM-1 s-1 for 2-nitrophenyl-beta-D-galactopyranoside [Saccharolobus solfataricus]; 84 mM-1 s-1 for lactose [Saccharopolyspora rectivirgula]; 123 mM-1 s-1 for 2-nitrophenyl-beta-D-galactopyranoside [Caldicellulosiruptor saccharolyticus]; 284 mM-1 s-1 for 4-nitrophenyl-beta-D-galactopyranoside [Aspergillus aculeatus]; 296 mM-1 s-1 for 4-nitrophenyl-beta-D-galactopyranoside [Caldicellulosiruptor saccharolyticus]; 345 mM-1 s-1 for 2-nitrophenyl-beta-D-galactopyranoside [Limosilactobacillus reuteri]; 865 mM-1 s-1 for 2-nitrophenyl-beta-D-galactopyranoside [Lactobacillus acidophilus]; 1395 mM-1 s-1 for 4-nitrophenyl-beta-D-galactopyranoside [Saccharopolyspora rectivirgula]
pH optimum: 4 [Hamamotoa singularis]; 4.3 [Papiliotrema laurentii]; 4.5-5 [Sterigmatomyces elviae]; 4.8 [Aspergillus oryzae]; 5 [Hamamotoa singularis]; 5-6 [Niallia circulans]; 5.4 [Aspergillus aculeatus]; 5.5 [Thermus aquaticus, Alicyclobacillus acidocaldarius]; 5.5-7.5 [Streptococcus pneumoniae]; 6-9 [Priestia megaterium]; 6 [Bifidobacterium adolescentis, Caldicellulosiruptor saccharolyticus]; 6-8 [Limosilactobacillus reuteri]; 6.5 [Geobacillus stearothermophilus, Bifidobacterium bifidum, Kluyveromyces marxianus, Saccharolobus solfataricus, Thermus sp., Thermotoga maritima]; 6.5-8 [Lactobacillus acidophilus]; 6.5-7.2 [Saccharopolyspora rectivirgula]; 6.6-7 [Kluyveromyces lactis]; 7 [Geobacillus stearothermophilus]; 7.5 [Bifidobacterium longum subsp. infantis]; 7.5-8 [Pantoea agglomerans]; 8 [Arthrobacter psychrolactophilus]
Temperature optimum: 10 °C [Arthrobacter psychrolactophilus]; 30 °C [Streptococcus pneumoniae, Kluyveromyces marxianus, Aspergillus oryzae, Hamamotoa singularis]; 37 °C [Bifidobacterium bifidum]; 37-40 °C [Pantoea agglomerans, Kluyveromyces lactis]; 40 °C [Priestia megaterium]; 50 °C [Niallia circulans, Bifidobacterium adolescentis, Limosilactobacillus reuteri, Hamamotoa singularis]; 50-60 °C [Bifidobacterium longum subsp. infantis]; 55 °C [Lactobacillus acidophilus]; 55-60 °C [Aspergillus aculeatus]; 58 °C [Papiliotrema laurentii]; 60 °C [Saccharopolyspora rectivirgula]; 65 °C [Geobacillus stearothermophilus, Alicyclobacillus acidocaldarius]; 70 °C [Geobacillus stearothermophilus, Thermus sp.]; 75 °C [Saccharolobus solfataricus]; 80 °C [Thermus aquaticus, Caldicellulosiruptor saccharolyticus]; 80-85 °C [Thermotoga maritima]; 85 °C [Sterigmatomyces elviae]
Thermal stability: 30 °C (the enzyme shows a half-life of 60 min at 30°C) [Arthrobacter psychrolactophilus]; 37 °C (the enzyme shows a half-life of 2880 min at 37°C) [Lactobacillus acidophilus]; 40 °C (the enzyme shows a half-life of 300 min at 40°C) [Kluyveromyces marxianus]; 45 °C (the enzyme shows a half-life of 120 min at 45°C) [Hamamotoa singularis]; 45 °C (the enzyme shows a half-life of 240 min at 45°C) [Bifidobacterium bifidum]; 50 °C (the enzyme shows a half-life of 10 min at 50°C) [Bifidobacterium adolescentis]; 58 °C (the enzyme shows a half-life of 10 min at 58°C) [Papiliotrema laurentii]; 60 °C (the enzyme shows a half-life of 120 min at 60°C) [Bifidobacterium longum subsp. infantis]; 60 °C (the enzyme shows a half-life of 240 min at 60°C) [Saccharopolyspora rectivirgula]; 70 °C (the enzyme shows a half-life of 10 min at 70°C) [Aspergillus oryzae]; 70 °C (the enzyme shows a half-life of 1200 min at 70°C) [Thermus sp.]; 70 °C (the enzyme shows a half-life of 2880 min at 70°C) [Caldicellulosiruptor saccharolyticus]; 70 °C (the enzyme shows a half-life of 540 min at 70°C) [Geobacillus stearothermophilus]; 80 °C (the enzyme shows a half-life of 6 min at 80°C) [Alicyclobacillus acidocaldarius]; 80 °C (the enzyme shows a half-life of 60 min at 80°C) [Sterigmatomyces elviae]; 85 °C (the enzyme shows a half-life of 180 min at 85°C) [Saccharolobus solfataricus]; 90 °C (the enzyme shows a half-life of 16 min at 90°C) [Thermotoga maritima]